Pathway: L-valine biosynthesis
Organism: Staphylococcus saprophyticus subsp. saprophyticus (strain ATCC 15305 / DSM 20229 / NCIMB 8711 / NCTC 7292 / S-41)

Class: Amino-acid biosynthesis

Sub-pathway: L-valine from pyruvate
Step 2 of 4: Ketol-acid reductoisomerase (NADP(+)), gene ilvC (SSP0822), UniProt Q49Z11, EC 1.1.1.86
  (2R)-2,3-dihydroxy-3-methylbutanoate + NADP(+) = (2S)-2-acetolactate + NADPH + H(+) [RHEA:22068]
  (2R,3R)-2,3-dihydroxy-3-methylpentanoate + NADP(+) = (S)-2-ethyl-2-hydroxy-3-oxobutanoate + NADPH + H(+) [RHEA:13493]
  Cofactors: Mg(2+)
  Function: Involved in the biosynthesis of branched-chain amino acids (BCAA). Catalyzes an alkyl-migration followed by a ketol-acid reduction of (S)-2-acetolactate (S2AL) to yield (R)-2,3-dihydroxy-isovalerate. In the isomerase reaction, S2AL is rearranged via a Mg-dependent methyl migration to produce 3-hydroxy-3-methyl-2-ketobutyrate (HMKB). In the reductase reaction, this 2-ketoacid undergoes a metal-dependent reduction by NADPH to yield (R)-2,3-dihydroxy-isovalerate.
  Evidence for the pathway: by sequence model
Step 3 of 4: Dihydroxy-acid dehydratase 1, gene ilvD1 (SSP0825), UniProt Q49Z08, EC 4.2.1.9
  (2R)-2,3-dihydroxy-3-methylbutanoate => 3-methyl-2-oxobutanoate + H2O [RHEA:24809]
  (2R,3R)-2,3-dihydroxy-3-methylpentanoate => (S)-3-methyl-2-oxopentanoate + H2O [RHEA:27694]
  Cofactors: [2Fe-2S] cluster, Mg(2+)
  Function: Functions in the biosynthesis of branched-chain amino acids. Catalyzes the dehydration of (2R,3R)-2,3-dihydroxy-3-methylpentanoate (2,3-dihydroxy-3-methylvalerate) into 2-oxo-3-methylpentanoate (2-oxo-3-methylvalerate) and of (2R)-2,3-dihydroxy-3-methylbutanoate (2,3-dihydroxyisovalerate) into 2-oxo-3-methylbutanoate (2-oxoisovalerate), the penultimate precursor to L-isoleucine and L-valine, respectively.
  Evidence for the pathway: by sequence model
Step 3 of 4: Dihydroxy-acid dehydratase 2, gene ilvD2 (SSP2293), UniProt Q49UX2, EC 4.2.1.9
  (2R)-2,3-dihydroxy-3-methylbutanoate => 3-methyl-2-oxobutanoate + H2O [RHEA:24809]
  (2R,3R)-2,3-dihydroxy-3-methylpentanoate => (S)-3-methyl-2-oxopentanoate + H2O [RHEA:27694]
  Cofactors: [2Fe-2S] cluster, Mg(2+)
  Function: Functions in the biosynthesis of branched-chain amino acids. Catalyzes the dehydration of (2R,3R)-2,3-dihydroxy-3-methylpentanoate (2,3-dihydroxy-3-methylvalerate) into 2-oxo-3-methylpentanoate (2-oxo-3-methylvalerate) and of (2R)-2,3-dihydroxy-3-methylbutanoate (2,3-dihydroxyisovalerate) into 2-oxo-3-methylbutanoate (2-oxoisovalerate), the penultimate precursor to L-isoleucine and L-valine, respectively.
  Evidence for the pathway: by sequence model
